# Peduoviridae polymerase
KEGG ortholog K26692
